One subsystem of Chang2010_Reduced_Kidney_FBA (BioModels MODEL1011080004), a genome-scale metabolic model of Homo sapiens: 13 reactions.

- H2O [nucleus] <-> H2O [cytoplasm]. H2Otransport,nuclear, no gene assigned.
- Acetyl-CoA [cytoplasm] <-> Acetyl-CoA [nucleus]. acetyl-CoAtransport,nuclear, no gene assigned.
- Coenzyme A [cytoplasm] <-> Coenzyme A [nucleus]. coenzymeAtransport,nuclear, no gene assigned.
- 4 hydroxy retinoic acid [cytoplasm] <-> 4 hydroxy retinoic acid [nucleus]. 4-hydroxyretinoicacidtransport,Nuclear, no gene assigned.
- 4-oxo-retonoic acid [cytoplasm] <-> 4-oxo-retonoic acid [nucleus]. 4-oxo-retinoicacidtransport,Nuclear, no gene assigned.
- 13-cis-retinoate [cytoplasm] <-> 13-cis-retinoate [nucleus]. 13-cis-retinoicacidtransport,nuclear, no gene assigned.
- 13-cis-oxo-retinoic acid [cytoplasm] <-> 13-cis-oxo-retinoic acid [nucleus]. 13-cis-4-oxo-retinoicacidtransport,Nuclear, no gene assigned.
- Phosphate [nucleus] <-> Phosphate [cytoplasm]. phosphatetransport,nuclear, no gene assigned.
- Acetylcholine [nucleus] <-> Acetylcholine [cytoplasm]. Acetylcholintransport,nucleartrhoughpores, no gene assigned.
- Choline [cytoplasm] <-> Choline [nucleus]. Cholinetransport,nuclearthroughpores, no gene assigned.
- phosphatidylinositol 4,5-bisphosphate (Homo sapiens) [cytoplasm] <-> phosphatidylinositol 4,5-bisphosphate (Homo sapiens) [nucleus]. phosphatidylinositol4,5-bisphosphatenucleartransport(diffusion), no gene assigned.
- 1-Phosphatidyl-1D-myo-inositol 4-phosphate (Homo sapiens) [cytoplasm] <-> 1-Phosphatidyl-1D-myo-inositol 4-phosphate (Homo sapiens) [nucleus]. phosphatidylinositol4-phosphatenucleartransport(diffusion), no gene assigned.
- phosphatidylinositol (homo sapiens) [cytoplasm] <-> phosphatidylinositol (homo sapiens) [nucleus]. phosphatidylinositolnucleartransport(diffusion), no gene assigned.

Subsystem: Transport, Nuclear